TLR2-dependent activation of Beta-catenin pathway in dendritic cells induces regulatory responses and attenuates autoimmune inflammation
TLR2-dependent activation of β-catenin pathway in dendritic cells induces regulatory responses and attenuates autoimmune inflammation. Indumathi Manoharan, et al. J Immunol. ;193(8):4203-4213. PMC4185231, F6

Innate sensing of zymosan via TLR2 efficiently induces Akt and Erk activation. Akt then activates β-catenin by directly phosphorylating it at Ser552 and indirectly by inactivating GSK-3β activity. Activated β-Catenin interacts with TCF4 in the nucleus, and transcriptionally induces IL-10 and Aldh1a2 gene expression in DCs, which are critical for inducing T regulatory responses and limiting TH1/TH17 cell differentiation. Activation of Erk and Akt/β-catenin pathway work synergistically to induce IL-10 and Aldh1a2. Dectin-1 signaling does not play a major role in β-catenin activation but promotes induction of pro-inflammatory cytokines that are critical of TH1/TH17 cell differentiation.

Text mining of the figure suggests these Homo sapiens genes: TLR2, TLR6, GSK3B, ALDH1A2, FOXP3
Text mining of the figure suggests these Mus musculus genes: Tlr2, Tlr6, Gsk3b, Aldh1a2, Foxp3
